EGLN2, egl nine homolog 2 (C. elegans) (Macaca mulatta)

Lipid-related gene in the LIPID MAPS Proteome Database (LMP014045). Gene ID 703083. UniProt F7DAI9.

Alternate names: egl nine homolog 2;
Map Location: chromosome:19
KEGG pathways: HIF-1 signaling pathway; Pathways in cancer; Renal cell carcinoma
GO function: iron ion binding (IEA); L-ascorbic acid binding (IEA); oxygen sensor activity (IEA); peptidyl-proline 4-dioxygenase activity (IEA)
GO process: cell redox homeostasis (IEA); peptidyl-proline hydroxylation to 4-hydroxy-L-proline (IEA); positive regulation of protein catabolic process (IEA); regulation of neuron apoptotic process (IEA); response to hypoxia (IEA)
GO component: nucleus (IEA)
Domains: Oxoglutarate/iron-dependent dioxygenase; Prolyl 4-hydroxylase, alpha subunit